Organism: Fervidobacterium nodosum (strain ATCC 35602 / DSM 5306 / Rt17-B1)

Member: Phosphatidylglycerol--prolipoprotein diacylglyceryl transferase, gene lgt (Fnod_0909), UniProt A7HLH6, EC 2.5.1.145
  L-cysteinyl-[prolipoprotein] + a 1,2-diacyl-sn-glycero-3-phospho-(1'-sn-glycerol) = an S-1,2-diacyl-sn-glyceryl-L-cysteinyl-[prolipoprotein] + sn-glycerol 1-phosphate + H(+) [RHEA:56712]
  Location: Cell inner membrane; Multi-pass membrane protein
  Evidence for the pathway: by sequence model

Pathway: lipoprotein biosynthesis (diacylglyceryl transfer) (protein modification) in Fervidobacterium nodosum (strain ATCC 35602 / DSM 5306 / Rt17-B1).
